Reaction: Lepidimoide (MNXM740590) [side 1] = Lepidimoide (MNXM740590) [side 2]
Mass and charge balanced. Transport between compartments.
Compounds:
- Lepidimoide (MNXM740590; biggM:HC01787), C12H17NaO10, charge 0, SMILES C[C@@H]1OC(O)[C@H](O[C@H]2OC(C(=O)[O-])=C[C@H](O)[C@H]2O)[C@H](O)[C@H]1O.[Na+]

The same reaction in each source database:
- BiGG: Lepidimoide [model boundary] = Lepidimoide [extracellular]

Names: Lepidimoide exchange

Source identifiers: BiGG EX_HC01787_e
MetaNetX MNXR142894
